MNXR186934: reaction in the MetaNetX namespace

Reaction: 3 H(+) (MNXM1) [side 1] + N(pros)-phospho-L-histidine residue (MNXM726468) [side 1] + D-fructopyranose (MNXM729611) [side 2] = D-fructopyranose 1-phosphate (MNXM48438) [side 1] + Protein-Histidines (MNXM680853) [side 1]
Mass and charge balanced. Transport between compartments.
Compounds:
- H(+) (MNXM1; mnx:PROTON), H, charge 1, SMILES [H+]
- N(pros)-phospho-L-histidine residue (MNXM726468; chebi:64837), C6H6N3O4P*2, charge -2, SMILES [*]N[C@@H](CC1=CN=CN1P(=O)([O-])[O-])C([*])=O
- D-fructopyranose (MNXM729611; chebi:37714), C6H12O6, charge 0, SMILES OCC1(O)OC[C@@H](O)[C@@H](O)[C@@H]1O
- D-fructopyranose 1-phosphate (MNXM48438; chebi:37516), C6H13O9P, charge 0, SMILES O=P(O)(O)OCC1(O)OC[C@@H](O)[C@@H](O)[C@@H]1O
- Protein-Histidines (MNXM680853; seedM:cpd27934), C6H8N3O*2, charge 1, SMILES [*][NH2+][C@@H](CC1=CNC=N1)C([*])=O

The same reaction in each source database:
- ModelSEED rxn46547: PTSH-PHOSPHORYLATED [inside] + D-Fructopyranose [outside] = Fructose 1-phosphate(pyranose) [inside] + Protein-Histidines [inside]
